Disease: Garg-Mishra progeroid syndrome
KEGG disease H02768
Category: Congenital malformation

Garg-Mishra progeroid syndrome (GMPGS) is an autosomal recessive form of progeria, characterized by severe dwarfism, mandibular hypoplasia, hyperopia, and partial lipodystrophy. It has been reported that mutations in TOMM7 cause this syndrome. TOMM7 encodes a translocase in the outer mitochondrial membrane. The TOMM complex makes up the outer membrane pore, which is responsible for importing many preproteins into the mitochondria.

[Genes]
* TOMM7 (translocase of outer mitochondrial membrane 7)

[Classification]
* Human diseases in ICD-11 classification > 20 Developmental anomalies > Multiple developmental anomalies or syndromes > LD2B  Syndromes with premature ageing appearance as a major feature

[Cross-references]
* ICD-11: LD2B
* OMIM: 620601

[References]
* Garg A et al. Autosomal recessive progeroid syndrome due to homozygosity for a TOMM7 variant. J Clin Invest 132:156864 (2022) doi:10.1172/JCI156864
* Young C et al. A hypomorphic variant in the translocase of the outer mitochondrial membrane complex subunit TOMM7 causes short stature and developmental delay. HGG Adv 4:100148 (2023) doi:10.1016/j.xhgg.2022.100148
